Text mining of the figure suggests these Homo sapiens genes: WNT1, ZEB1, CDH1
Text mining of the figure suggests these Mus musculus genes: Wnt1, Zeb1, Cdh1

Caption: Beclin-1 signaling pathway regulated autophagy and EMT. The Beclin-1 gene triggers autophagy by forming the PI3K complex and prohibiting EMT through down-regulating ZEB1, WNT1, and NF-κB. Additionally, Beclin-1-induced autophagy accelerated EMT by up-regulating vimentin and Twist expression and decreasing E-cadherin expression
Paper: Crosstalk between autophagy and epithelial-mesenchymal transition and its application in cancer therapy. Hong-Tao Chen, et al. Mol Cancer. 2019;18:101. PMC6533683, F2
Pathway figure: Beclin-1 signaling pathway regulated autophagy and EMT
